Automatic matches of the figure's words to Homo sapiens gene names (unchecked): MYC, ATF3, OLIG2

Caption: (A) Protein interaction network generated by Ingenuity Pathway Analysis (IPA) of the 576 probes differentially expressed between Proneural GBM and Proneural Oligodendrogliomas/Astrocytomas. Proteins marked in red are increased in Proneural GBM samples, and those in green are decreased, relative to Proneural low grade gliomas. Solid lines represent direct interactions, and dashed lines represent indirect interactions. All interactions are derived on the Ingenuity Knowledgebase, which is extracted from the PubMed literature. (B) Protein interaction network based on IPA analysis of 129 genes differentially expressed between PN-Oligodendrogliomas and Classic and Neural Oligodendrogliomas. Network hubs are readily discernible around the Notch receptor, Myc oncogene, and the GLI1 transcription factor.
Paper: The Proneural Molecular Signature Is Enriched in Oligodendrogliomas and Predicts Improved Survival among Diffuse Gliomas. Lee A. D. Cooper, et al. PLoS One. 2010;5(9):e12548. PMC2933229, Figure 3
Pathway figure: The Proneural Molecular Signature Is Enriched in Oligodendrogliomas and Predicts Improved Survival among Diffuse Gliomas
